# RPGRIP1L
Organism: Homo sapiens
Modification: demethylation
Protein name: Protein fantom

Substrates and sites (the sources may list a subunit or partner of the modifying enzyme):
RELA: Lys221 [SIGNOR; PMID 20080798]